Gene sets are not pathways
Methods and approaches in the topology-based analysis of biological pathways. Cristina Mitrea, et al. Front Physiol. 2013;4:278. PMC3794382, Figure 1

Gene sets are not pathways. (A) shows a small part of the MAPK signaling pathway from KEGG. This pathway shows the location of various genes or gene products (inside the cell, outside of it, or in the membrane), what gene interacts with what other gene(s), the type of each interaction (activation, repression, phosphorylation, etc.), the direction of the signal propagation, and potentially many other things (e.g., complex formation, etc.). (B) presents the same part of the same pathway as a gene set (no interactions). The gene set has lost all the structure and the additional information captured by the original pathway. This comparison shows how much important knowledge existent in pathway database is ignored when pathways are treated as simple gene sets.

Candidate Homo sapiens genes, from OCR of the figure and alias matching: SET, TNF, TRAF2, CD14, FAS, DAXX, TRAF6, TAB1, TAB2, ECSIT
